LysW-L-glutamate-5-semialdehyde (cpd36277) in ModelSEED biochemistry

formula C10H14N2O6R, charge -1; SMILES *[NH2+][C@@H](CCC(=O)N[C@@H](CCC=O)C(=O)[O-])C(=O)[O-]

Synonyms: C-terminal-gamma-(L-glutamyl 5-semialdehyde)-L-glutamyl group; an [amino-group carrier protein]-C-terminal-gamma-(L-glutamate 5-semialdehyde-2-yl)-L-glutamate

MetaCyc LysW-L-glutamate-5-semialdehyde; ChEBI 136761

Formed in:
- 2-Oxoglutarate + LysW-L-ornithine <=> L-Glutamate + LysW-L-glutamate-5-semialdehyde (rxn43092)
Consumed in:
- NADP + Phosphate + LysW-L-glutamate-5-semialdehyde <=> NADPH + H+ + LysW-L-glutamate-5-phosphate (rxn44270)